One subsystem of Escherichia_coli_MG1655_HMOs (BioModels MODEL2405300001), a genome-scale metabolic model of Escherichia coli: 987 reactions and 596 genes (part 7 of 8).
The model assigns no subsystems; reactions are grouped by the KEGG pathway of their KEGG reaction, so a group may be only a fragment of its pathway.

729. Phosphatidylglycerol transport via ABC system (n-C18:0, periplasm)
   ATP [cytosol] + H2O [cytosol] + Phosphatidylglycerol (dioctadecanoyl, n-C18:0) [cytosol] -> ADP [cytosol] + H+ [cytosol] + Phosphatidylglycerol (dioctadecanoyl, n-C18:0) [periplasm] + Phosphate [cytosol]
   Genes: NP_414982.1 or NP_415434.1

730. Phosphatidylglycerol transport via ABC system (n-C18:1, periplasm)
   ATP [cytosol] + H2O [cytosol] + Phosphatidylglycerol (dioctadec-11-enoyl, n-C18:1) [cytosol] -> ADP [cytosol] + H+ [cytosol] + Phosphatidylglycerol (dioctadec-11-enoyl, n-C18:1) [periplasm] + Phosphate [cytosol]
   Genes: NP_414982.1 or NP_415434.1

731. Phosphatidylglycerophosphate transport via ABC system (n-C12:0, periplasm)
   ATP [cytosol] + H2O [cytosol] + Phosphatidylglycerophosphate (didodecanoyl, n-C12:0) [cytosol] -> ADP [cytosol] + H+ [cytosol] + Phosphatidylglycerophosphate (didodecanoyl, n-C12:0) [periplasm] + Phosphate [cytosol]
   Genes: NP_414982.1 or NP_415434.1

732. Phosphatidylglycerophosphate transport via ABC system (n-C14:0, periplasm)
   ATP [cytosol] + H2O [cytosol] + Phosphatidylglycerophosphate (ditetradecanoyl, n-C14:0) [cytosol] -> ADP [cytosol] + H+ [cytosol] + Phosphatidylglycerophosphate (ditetradecanoyl, n-C14:0) [periplasm] + Phosphate [cytosol]
   Genes: NP_414982.1 or NP_415434.1

733. Phosphatidylglycerophosphate transport via ABC system (n-C14:1, periplasm)
   ATP [cytosol] + H2O [cytosol] + Phosphatidylglycerophosphate (ditetradec-7-enoyl, n-C14:1) [cytosol] -> ADP [cytosol] + H+ [cytosol] + Phosphatidylglycerophosphate (ditetradec-7-enoyl, n-C14:1) [periplasm] + Phosphate [cytosol]
   Genes: NP_414982.1 or NP_415434.1

734. Phosphatidylglycerophosphate transport via ABC system (n-C16:0, periplasm)
   ATP [cytosol] + H2O [cytosol] + Phosphatidylglycerophosphate (dihexadecanoyl, n-C16:0) [cytosol] -> ADP [cytosol] + H+ [cytosol] + Phosphatidylglycerophosphate (dihexadecanoyl, n-C16:0) [periplasm] + Phosphate [cytosol]
   Genes: NP_414982.1 or NP_415434.1

735. Phosphatidylglycerophosphate transport via ABC system (n-C16:1, periplasm)
   ATP [cytosol] + H2O [cytosol] + Phosphatidylglycerophosphate (dihexadec-9-enoyl, n-C16:1) [cytosol] -> ADP [cytosol] + H+ [cytosol] + Phosphatidylglycerophosphate (dihexadec-9-enoyl, n-C16:1) [periplasm] + Phosphate [cytosol]
   Genes: NP_414982.1 or NP_415434.1

736. Phosphatidylglycerophosphate transport via ABC system (n-C18:0, periplasm)
   ATP [cytosol] + H2O [cytosol] + Phosphatidylglycerophosphate (dioctadecanoyl, n-C18:0) [cytosol] -> ADP [cytosol] + H+ [cytosol] + Phosphatidylglycerophosphate (dioctadecanoyl, n-C18:0) [periplasm] + Phosphate [cytosol]
   Genes: NP_414982.1 or NP_415434.1

737. Phosphatidylglycerophosphate transport via ABC system (n-C18:1, periplasm)
   ATP [cytosol] + H2O [cytosol] + Phosphatidylglycerophosphate (dioctadec-11-enoyl, n-C18:1) [cytosol] -> ADP [cytosol] + H+ [cytosol] + Phosphatidylglycerophosphate (dioctadec-11-enoyl, n-C18:1) [periplasm] + Phosphate [cytosol]
   Genes: NP_414982.1 or NP_415434.1

738. Protoheme transport via ABC system (periplasm), EC 3.6.3.41
   ATP [cytosol] + H2O [cytosol] + Protoheme [cytosol] -> ADP [cytosol] + H+ [cytosol] + Protoheme [periplasm] + Phosphate [cytosol]
   Genes: NP_416701.1 and NP_416702.1 and NP_416703.1 and NP_416704.1 and NP_416705.2

739. Protoheme transport irreversible out via diffusion (periplasm to extracellular)
   Protoheme [periplasm] -> Protoheme [extracellular space]

740. Heme ton dependend transport system  extracellular to periplasm
   H+ [periplasm] + Protoheme [extracellular space] -> H+ [cytosol] + Protoheme [periplasm]
   Genes: NP_415265.1 and NP_415266.1

741. L-phenylalanine transport via diffusion (extracellular to periplasm)
   L-Phenylalanine [extracellular space] <-> L-Phenylalanine [periplasm]
   Genes: NP_414776.1 or NP_415449.1 or NP_415895.1 or NP_416719.1 or YP_009518782.1

742. L-phenylalanine reversible transport via proton symport (periplasm)
   H+ [periplasm] + L-Phenylalanine [periplasm] -> H+ [cytosol] + L-Phenylalanine [cytosol]
   Genes: NP_414654.1 or NP_415108.1 or NP_415990.5 or NP_417930.2

743. L-phenylalanine transport out (periplasm)
   L-Phenylalanine [cytosol] -> L-Phenylalanine [periplasm]
   Genes: NP_415990.5

744. Phosphate reversible transport via symport (periplasm)
   H+ [periplasm] + Phosphate [periplasm] -> H+ [cytosol] + Phosphate [cytosol]
   Genes: NP_417461.1 or NP_417950.1

745. Phosphate transport in/out via three Na+ symporter
   3 Sodium [extracellular space] + Phosphate [extracellular space] -> 3 Sodium [cytosol] + Phosphate [cytosol]
   Genes: NP_418655.1

746. Phosphate transport via diffusion (extracellular to periplasm)
   Phosphate [extracellular space] <-> Phosphate [periplasm]
   Genes: NP_414776.1 or NP_415449.1 or NP_415895.1 or NP_416719.1 or NP_417096.1 or YP_009518782.1 or YP_026228.1

747. Phosphate export via facillated diffusion (periplasm)
   Phosphate [cytosol] -> Phosphate [periplasm]
   Genes: NP_418444.1

748. Phosphate transport via ABC system (uptake, periplasm), EC 3.6.3.27
   ATP [cytosol] + H2O [cytosol] + Phosphate [periplasm] -> ADP [cytosol] + H+ [cytosol] + 2 Phosphate [cytosol]
   Genes: NP_418181.1 or (NP_418181.1 and NP_418182.1 and NP_418183.1 and NP_418184.1)

749. Pantothenate transport via diffusion (extracellular to periplasm)
   (R)-Pantothenate [extracellular space] <-> (R)-Pantothenate [periplasm]
   Genes: NP_414776.1 or NP_415449.1 or NP_415895.1 or NP_416719.1 or YP_009518782.1

750. Pantothenate sodium symporter (periplasm)
   Sodium [periplasm] + (R)-Pantothenate [periplasm] -> Sodium [cytosol] + (R)-Pantothenate [cytosol]
   Genes: NP_417724.4

751. Propanal transport via diffusion (extracellular to periplasm)
   Propanal [extracellular space] <-> Propanal [periplasm]
   Genes: NP_414776.1 or NP_415449.1 or NP_415895.1 or NP_416719.1 or YP_009518782.1

752. Propionate transport via diffusion
   Propionate (n-C3:0) [extracellular space] <-> Propionate (n-C3:0) [periplasm]
   Genes: NP_414776.1 or NP_415449.1 or NP_415895.1 or NP_416719.1 or NP_417096.1 or YP_009518782.1 or YP_026228.1

753. Na+/Propionate symporter (periplasm)
   Sodium [periplasm] + Propionate (n-C3:0) [periplasm] -> Sodium [cytosol] + Propionate (n-C3:0) [cytosol]
   Genes: NP_415535.1

754. 3-phenylpropionate transport via diffusion (extracellular to periplasm)
   Phenylpropanoate [extracellular space] <-> Phenylpropanoate [periplasm]
   Genes: NP_414776.1 or NP_415449.1 or NP_415895.1 or NP_416719.1 or YP_009518782.1

755. 3-phenylpropionate transport via proton symport, reversible (periplasm)
   H+ [periplasm] + Phenylpropanoate [periplasm] -> H+ [cytosol] + Phenylpropanoate [cytosol]
   Genes: NP_417031.1

756. Phosphonate transport via diffusion (extracellular to periplasm)
   Phosphonate [extracellular space] <-> Phosphonate [periplasm]
   Genes: NP_414776.1 or NP_415449.1 or NP_415895.1 or NP_416719.1 or YP_009518782.1

757. L-Prolinylglycine transport via diffusion (extracellular to periplasm)
   L-Prolinylglycine [extracellular space] <-> L-Prolinylglycine [periplasm]
   Genes: NP_414776.1 or NP_415449.1 or NP_415895.1 or NP_416719.1 or YP_009518782.1

758. L-Prolinylglycine (Pro-Gly) transport via ABC system (periplasm)
   ATP [cytosol] + H2O [cytosol] + L-Prolinylglycine [periplasm] -> ADP [cytosol] + H+ [cytosol] + Phosphate [cytosol] + L-Prolinylglycine [cytosol]
   Genes: (NP_415806.1 and NP_415808.1 and NP_415809.1) or (NP_415806.1 and NP_415808.1 and NP_415810.1) or (NP_414979.1 and NP_415806.1 and NP_415808.1 and NP_415809.1) or (NP_417997.1 and NP_417998.1 and NP_417999.1 and NP_418000.1 and NP_418001.1)

759. L-proline transport via ABC system
   ATP [cytosol] + H2O [cytosol] + L-Proline [extracellular space] -> ADP [cytosol] + H+ [cytosol] + Phosphate [cytosol] + L-Proline [cytosol]
   Genes: NP_415023.1

760. L-proline transport via diffusion (extracellular to periplasm)
   L-Proline [extracellular space] <-> L-Proline [periplasm]
   Genes: NP_414776.1 or NP_415449.1 or NP_415895.1 or NP_416719.1 or YP_009518782.1

761. L-proline transport via ABC system (periplasm)
   ATP [cytosol] + H2O [cytosol] + L-Proline [periplasm] -> ADP [cytosol] + H+ [cytosol] + Phosphate [cytosol] + L-Proline [cytosol]
   Genes: NP_417163.1 or (NP_417163.1 and NP_417164.1 and NP_417165.1) or (NP_417736.2 and NP_417737.1 and YP_026209.1)

762. L-proline reversible transport via proton symport (periplasm)
   H+ [periplasm] + L-Proline [periplasm] -> H+ [cytosol] + L-Proline [cytosol]
   Genes: NP_414936.1 or NP_418535.1

763. Na+/Proline-L symporter (periplasm)
   Sodium [periplasm] + L-Proline [periplasm] -> Sodium [cytosol] + L-Proline [cytosol]
   Genes: NP_415535.1

764. Psicoselysine transporter via diffusion (extracellular)
   Psicoselysine [extracellular space] <-> Psicoselysine [periplasm]
   Genes: NP_414776.1 or NP_415449.1 or NP_415895.1 or NP_416719.1 or YP_009518782.1

765. Psicoselysine transport via proton symport (periplasm)
   H+ [periplasm] + Psicoselysine [periplasm] -> H+ [cytosol] + Psicoselysine [cytosol]
   Genes: NP_417829.2

766. Phospho-L-serine transport via diffusion (extracellular to periplasm)
   O-Phospho-L-serine [extracellular space] <-> O-Phospho-L-serine [periplasm]
   Genes: NP_414776.1 or NP_415449.1 or NP_415895.1 or NP_416719.1 or YP_009518782.1

767. Pseudouridine transport via diffusion (extracellular to periplasm)
   Pseudouridine [extracellular space] <-> Pseudouridine [periplasm]
   Genes: NP_414776.1 or NP_415449.1 or NP_415895.1 or NP_416719.1

768. Pseudouridine transport via permease
   Pseudouridine [periplasm] -> Pseudouridine [cytosol]
   Genes: NP_416669.1

769. Putrescine transport via ABC system, EC 3.6.3.31
   ATP [cytosol] + H2O [cytosol] + Putrescine [extracellular space] -> ADP [cytosol] + H+ [cytosol] + Phosphate [cytosol] + Putrescine [cytosol]
   Genes: NP_414796.2 or NP_415023.1 or NP_416270.1 or YP_026225.1

770. Pyridoxamine transport via diffusion (extracellular)
   Pyridoxamine [extracellular space] <-> Pyridoxamine [periplasm]
   Genes: NP_414776.1 or NP_415449.1 or NP_415895.1 or NP_416719.1 or YP_009518782.1

771. Pyridoxamine import
   Pyridoxamine [periplasm] -> Pyridoxamine [cytosol]

772. Pyridoxine transport via diffusion (extracellular)
   Pyridoxine [extracellular space] <-> Pyridoxine [periplasm]
   Genes: NP_414776.1 or NP_415449.1 or NP_415895.1 or NP_416719.1 or YP_009518782.1

773. Pyridoxine import
   Pyridoxine [periplasm] -> Pyridoxine [cytosol]

774. Pyridoxal transport via diffusion (extracellular)
   Pyridoxal [extracellular space] <-> Pyridoxal [periplasm]
   Genes: NP_414776.1 or NP_415449.1 or NP_415895.1 or NP_416719.1 or YP_009518782.1

775. Pyridoxal import
   Pyridoxal [periplasm] -> Pyridoxal [cytosol]

776. Pyoverdine export system
   ATP [cytosol] + H2O [cytosol] + Pyoverdine P putida specific [periplasm] -> ADP [cytosol] + H+ [cytosol] + Phosphate [cytosol] + Pyoverdine P putida specific [extracellular space]
   Genes: NP_415399.4 and NP_415400.1

777. Pyruvate transport via diffusion (extracellular to periplasm)
   Pyruvate [extracellular space] <-> Pyruvate [periplasm]
   Genes: NP_414776.1 or NP_415449.1 or NP_415895.1 or NP_416719.1 or NP_417096.1 or YP_009518782.1 or YP_026228.1

778. Pyruvate reversible transport via proton symport (periplasm)
   H+ [periplasm] + Pyruvate [periplasm] -> H+ [cytosol] + Pyruvate [cytosol]

779. Quinate transport via diffusion (extracellular to periplasm)
   Quinate [extracellular space] <-> Quinate [periplasm]
   Genes: NP_414776.1 or NP_415449.1 or NP_415895.1 or NP_416719.1 or YP_009518782.1

780. Ribose 5-phosphate transport via diffusion (extracellular to periplasm)
   Alpha-D-Ribose 5-phosphate [extracellular space] <-> Alpha-D-Ribose 5-phosphate [periplasm]
   Genes: NP_414776.1 or NP_415449.1 or NP_415895.1 or NP_416719.1 or YP_009518782.1

781. Raffinose transport transport via diffusion extracellular to periplasm
   Raffinose [extracellular space] <-> Raffinose [periplasm]
   Genes: NP_414776.1 or NP_415449.1 or NP_415895.1 or NP_416719.1

782. R 3 Hydroxy acid transport diffusion C101  extracellular to periplasm
   3 Hydroxy 4Z decenic acid [periplasm] <-> 3 Hydroxy 4Z decenic acid [extracellular space]

783. R 3 Hydroxy acid transport diffusion C101   periplasm
   3 Hydroxy 4Z decenic acid [periplasm] <-> 3 Hydroxy 4Z decenic acid [cytosol]

784. L-rhamnose transport via diffusion (extracellular to periplasm)
   L-Rhamnose [extracellular space] <-> L-Rhamnose [periplasm]
   Genes: NP_414776.1 or NP_415449.1 or NP_415895.1 or NP_416719.1 or YP_009518782.1

785. L-rhamnose transport via proton symport (periplasm)
   H+ [periplasm] + L-Rhamnose [periplasm] -> H+ [cytosol] + L-Rhamnose [cytosol]
   Genes: NP_418343.1

786. Nicotinamide riboside transport into periplasm
   N Ribosylnicotinamide [extracellular space] -> N Ribosylnicotinamide [periplasm]

787. Nicotinamide riboside transport
   N Ribosylnicotinamide [periplasm] -> N Ribosylnicotinamide [cytosol]
   Genes: NP_415272.1

788. Salmochelin S4 Fe III transport via ton system extracellular
   H+ [periplasm] + Salmochelin-S4-Fe-III [extracellular space] -> H+ [cytosol] + Salmochelin-S4-Fe-III [periplasm]
   Genes: (NP_415265.1 and NP_417478.1) or (NP_415265.1 and NP_416660.1 and NP_417478.1) or (NP_415768.1 and NP_417478.1 and NP_417479.1) or (NP_415116.1 and NP_415768.1 and NP_417478.1 and NP_417479.1) or (NP_415768.1 and NP_416660.1 and NP_417478.1 and NP_417479.1)

789. Salmochelin S4 Fe III transport via ABC system periplasm
   ATP [cytosol] + H2O [cytosol] + Salmochelin-S4-Fe-III [periplasm] -> ADP [cytosol] + H+ [cytosol] + Phosphate [cytosol] + Salmochelin-S4-Fe-III [cytosol]
   Genes: NP_415120.1 and NP_415121.1 and NP_415122.1 and NP_415124.1

790. Salmochelin S4 transport via ABC system periplasm
   ATP [cytosol] + H2O [cytosol] + Salmochelin-S4 [cytosol] -> ADP [cytosol] + H+ [cytosol] + Phosphate [cytosol] + Salmochelin-S4 [periplasm]
   Genes: NP_415023.1

791. Salmochelin S4 transport secretion periplasm
   H+ [periplasm] + Salmochelin-S4 [periplasm] -> H+ [cytosol] + Salmochelin-S4 [extracellular space]

792. D-sorbitol transport via PEP:Pyr PTS
   Phosphoenolpyruvate [cytosol] + D-Sorbitol [extracellular space] -> Pyruvate [cytosol] + D-Sorbitol 6-phosphate [cytosol]
   Genes: NP_416884.1 or YP_026278.1

793. D sorbitol transport in via proton symport
   H+ [extracellular space] + D-Sorbitol [extracellular space] -> H+ [cytosol] + D-Sorbitol [cytosol]
   Genes: NP_418114.4

794. D-sorbitol transport via diffusion (extracellular to periplasm)
   D-Sorbitol [extracellular space] <-> D-Sorbitol [periplasm]
   Genes: NP_414776.1 or NP_415449.1 or NP_415895.1 or NP_416719.1 or YP_009518782.1

795. D-sorbitol transport via PEP:Pyr PTS (periplasm)
   Phosphoenolpyruvate [cytosol] + D-Sorbitol [periplasm] -> Pyruvate [cytosol] + D-Sorbitol 6-phosphate [cytosol]
   Genes: (NP_416910.1 and NP_416911.1 and YP_026180.1 and YP_026181.1) or (NP_416910.1 and NP_416911.1 and NP_417184.1 and YP_026180.1 and YP_026181.1)

796. Selenite transport via diffusion, cytosol
   Selenite [extracellular space] <-> Selenite [cytosol]

797. Selenate transport via diffusion (extracellular to periplasm)
   Selenate [extracellular space] <-> Selenate [periplasm]
   Genes: NP_414776.1 or NP_415449.1 or NP_415895.1 or NP_416719.1 or YP_009518782.1

798. Selenatenate transport via ABC system (periplasm)
   ATP [cytosol] + H2O [cytosol] + Selenate [periplasm] -> ADP [cytosol] + H+ [cytosol] + Phosphate [cytosol] + Selenate [cytosol]
   Genes: NP_414796.2 or (NP_416917.1 and NP_416919.1 and NP_416920.1 and YP_026168.2) or (NP_416917.1 and NP_416919.1 and NP_418352.1 and YP_026168.2)

799. Selenate transport via proton symport (periplasm)
   2 H+ [periplasm] + Selenate [periplasm] -> 2 H+ [cytosol] + Selenate [cytosol]
   Genes: NP_416917.1 and NP_416919.1 and NP_416920.1 and YP_026168.2

800. L-serine transport via diffusion (extracellular to periplasm)
   L-Serine [extracellular space] <-> L-Serine [periplasm]
   Genes: NP_414776.1 or NP_415449.1 or NP_415895.1 or NP_416719.1 or YP_009518782.1

801. L-serine reversible transport via proton symport (periplasm)
   H+ [periplasm] + L-Serine [periplasm] -> H+ [cytosol] + L-Serine [cytosol]
   Genes: NP_417276.1 or NP_417322.1 or NP_417586.1

802. L-serine export via facilitated transport
   L-Serine [cytosol] -> L-Serine [periplasm]
   Genes: NP_416050.4

803. L-serine via sodium symport (periplasm)
   Sodium [periplasm] + L-Serine [periplasm] -> Sodium [cytosol] + L-Serine [cytosol]
   Genes: NP_417560.1

804. SKMt2
   H+ [extracellular space] + Shikimate [extracellular space] -> H+ [cytosol] + Shikimate [cytosol]
   Genes: NP_417980.1

805. Shikimate transport via diffusion (extracellular to periplasm)
   Shikimate [extracellular space] <-> Shikimate [periplasm]
   Genes: NP_414776.1 or NP_415449.1 or NP_415895.1 or NP_416719.1 or YP_009518782.1

806. Shikimate transport in via proton symport (periplasm)
   H+ [periplasm] + Shikimate [periplasm] -> H+ [cytosol] + Shikimate [cytosol]
   Genes: NP_416488.1 or NP_417980.1 or YP_009518786.1

807. Selenite transport via diffusion (extracellular to periplasm)
   Selenite [extracellular space] <-> Selenite [periplasm]
   Genes: NP_414776.1 or NP_415449.1 or NP_415895.1 or NP_416719.1 or YP_009518782.1

808. Selenite ABC transporter (periplasm)
   ATP [cytosol] + H2O [cytosol] + Selenite [periplasm] -> ADP [cytosol] + H+ [cytosol] + Phosphate [cytosol] + Selenite [cytosol]
   Genes: (NP_416917.1 and NP_416919.1 and NP_416920.1 and YP_026168.2) or (NP_416917.1 and NP_416919.1 and NP_418352.1 and YP_026168.2)

809. Selenite transport via proton symport (periplasm)
   H+ [periplasm] + Selenite [periplasm] -> H+ [cytosol] + Selenite [cytosol]
   Genes: NP_416917.1 and NP_416919.1 and NP_416920.1 and YP_026168.2

810. Siderophore Mediated Iron Acquisition: Staphyloferrin A transport via ABC
   ATP [cytosol] + H2O [cytosol] + Iron bound extracellular staphyloferrin B [extracellular space] -> ADP [cytosol] + Fe2+ [cytosol] + H+ [cytosol] + Phosphate [cytosol] + Staphyloferrin B [cytosol]

811. STFRNBt
   Staphyloferrin B [cytosol] -> Staphyloferrin B [extracellular space]
   Genes: NP_415571.1

812. Sulfate transport via diffusion (extracellular to periplasm)
   Sulfate [extracellular space] <-> Sulfate [periplasm]
   Genes: NP_414776.1 or NP_415449.1 or NP_415895.1 or NP_416719.1 or NP_417096.1 or YP_009518782.1 or YP_026228.1

813. Sulfate transport in via proton symport (periplasm to cytoplasm)
   H+ [periplasm] + Sulfate [periplasm] -> H+ [cytosol] + Sulfate [cytosol]
   Genes: NP_415724.2 or NP_416908.1

814. Sulfate transport via sodium symport
   Sodium [periplasm] + Sulfate [periplasm] -> Sodium [cytosol] + Sulfate [cytosol]
   Genes: NP_416795.1

815. Sulfate transport via ABC system (periplasm), EC 3.6.3.25
   ATP [cytosol] + H2O [cytosol] + Sulfate [periplasm] -> ADP [cytosol] + H+ [cytosol] + Phosphate [cytosol] + Sulfate [cytosol]
   Genes: NP_414796.2 or NP_415285.1 or (NP_415285.1 and NP_415286.1) or (NP_415284.1 and NP_415285.1 and NP_415286.1) or (NP_416917.1 and NP_416919.1 and NP_416920.1 and YP_026168.2) or (NP_416917.1 and NP_416919.1 and NP_418352.1 and YP_026168.2)

816. Sucrose transport transport via diffusion (extracellular to periplasm)
   Sucrose [extracellular space] <-> Sucrose [periplasm]
   Genes: NP_414776.1 or NP_415449.1 or NP_415895.1 or NP_416719.1 or YP_009518782.1

817. Sucrose transport via PEP:Pyr  (periplasm)
   Phosphoenolpyruvate [cytosol] + Sucrose [periplasm] -> Pyruvate [cytosol] + Sucrose 6-phosphate [cytosol]
   Genes: (NP_416910.1 and NP_416911.1 and NP_416912.1) or (NP_416910.1 and NP_416911.1 and NP_416912.1 and NP_416924.1)

818. Sucrose transport via PEP:Pyr PTS
   Phosphoenolpyruvate [cytosol] + Sucrose [extracellular space] -> Pyruvate [cytosol] + Sucrose 6-phosphate [cytosol]
   Genes: NP_416884.1 or YP_026278.1 or (NP_417673.1 and YP_026278.1)

819. Sulfoaceate transport via diffusion (extracellular to periplasm)
   Sulfoacetate [extracellular space] <-> Sulfoacetate [periplasm]
   Genes: NP_414776.1 or NP_415449.1 or NP_415895.1 or NP_416719.1 or NP_417096.1 or YP_009518782.1 or YP_026228.1

820. Sulfoacetate transport via ABC system (periplasm)
   ATP [cytosol] + H2O [cytosol] + Sulfoacetate [periplasm] -> ADP [cytosol] + H+ [cytosol] + Phosphate [cytosol] + Sulfoacetate [cytosol]
   Genes: NP_415454.4 or NP_415456.4 or (NP_415453.1 and NP_415456.4) or (NP_415454.4 and NP_415456.4) or (NP_415453.1 and NP_415454.4 and NP_415456.4)

821. Sulfate transport via ABC system, EC 3.6.3.25
   ATP [cytosol] + H2O [cytosol] + Sulfate [extracellular space] -> ADP [cytosol] + H+ [cytosol] + Phosphate [cytosol] + Sulfate [cytosol]
   Genes: NP_414796.2 or NP_416270.1

822. Sulfur diffusion
   Sulfur [extracellular space] <-> Sulfur [cytosol]
   Genes: none (spontaneous)

823. D Tagatose transport via diffusion extracellular to periplasm
   D-Tagatose [extracellular space] <-> D-Tagatose [periplasm]
   Genes: NP_414776.1 or NP_415895.1 or NP_416719.1 or YP_009518782.1

824. D Tagatose transport via PEPPyr PTS periplasm
   Phosphoenolpyruvate [cytosol] + D-Tagatose [periplasm] -> Pyruvate [cytosol] + D-Tagatose-1-phosphate [cytosol]
   Genes: NP_416911.1

825. D-tartrate transport via diffusion (extracellular to periplasm)
   D-tartrate [extracellular space] <-> D-tartrate [periplasm]
   Genes: NP_414776.1 or NP_415449.1 or NP_415895.1 or NP_416719.1 or YP_009518782.1

826. D-tartrate transport via proton symport (3 H) (periplasm)
   3 H+ [periplasm] + D-tartrate [periplasm] -> 3 H+ [cytosol] + D-tartrate [cytosol]
   Genes: NP_418547.1

827. Tartrate transport via diffusion (extracellular to periplasm)
   L-tartrate [extracellular space] <-> L-tartrate [periplasm]
   Genes: NP_414776.1 or NP_415449.1 or NP_415895.1 or NP_416719.1 or YP_009518782.1

828. Taurine transport via diffusion (extracellular to periplasm)
   Taurine [extracellular space] <-> Taurine [periplasm]
   Genes: NP_414776.1 or NP_415449.1 or NP_415895.1 or NP_416719.1 or NP_417096.1 or YP_009518782.1 or YP_026228.1

829. Taurine transport via ABC system (periplasm), EC 3.6.3.36
   ATP [cytosol] + H2O [cytosol] + Taurine [periplasm] -> ADP [cytosol] + H+ [cytosol] + Phosphate [cytosol] + Taurine [cytosol]
   Genes: NP_414901.1 or (NP_414899.2 and NP_414900.1 and NP_414901.1)

830. Thiocyanate transport via diffusion (extracellular to periplasm)
   Thiocyanate [extracellular space] <-> Thiocyanate [periplasm]
   Genes: NP_414776.1 or NP_415449.1 or NP_415895.1 or NP_416719.1 or YP_009518782.1

831. Thiocyanate transport via diffusion  periplasm to periplasm
   Thiocyanate [periplasm] <-> Thiocyanate [cytosol]
   Genes: none (spontaneous)

832. Tetrathionate transport via diffusion extracellular to periplasm
   Tetrathionate [extracellular space] <-> Tetrathionate [periplasm]
   Genes: NP_414776.1 or NP_415895.1 or NP_416719.1 or YP_009518782.1

833. Tetrathionate Dehydrogenase ubiquinone 8  periplasm
   Ubiquinol-8 [cytosol] + Tetrathionate [periplasm] -> 2 H+ [periplasm] + Ubiquinone-8 [cytosol] + 2 Thiosulfate [periplasm]
   Genes: NP_416189.1

834. TGTpts
   Phosphoenolpyruvate [cytosol] + Tagatose [extracellular space] -> Pyruvate [cytosol] + D-Tagatose 6-phosphate [cytosol]
   Genes: NP_418336.1

835. NAD(P) transhydrogenase (periplasm), EC 1.6.1.1
   2 H+ [periplasm] + NADH [cytosol] + NADP+ [cytosol] -> 2 H+ [cytosol] + NAD+ [cytosol] + NADPH [cytosol]
   Genes: NP_416119.1 and NP_416120.1

836. Thymidine transport via diffusion (extracellular to periplasm)
   Thymidine [extracellular space] <-> Thymidine [periplasm]
   Genes: NP_414776.1 or NP_415449.1 or NP_415895.1 or NP_416719.1 or YP_009518782.1

837. Thymidine transport in via proton symport (periplasm)
   H+ [periplasm] + Thymidine [periplasm] -> H+ [cytosol] + Thymidine [cytosol]
   Genes: NP_416601.1 or NP_416894.1 or NP_417439.4

838. Thiamine transport via ABC system
   ATP [cytosol] + H2O [cytosol] + Thiamin [extracellular space] -> ADP [cytosol] + H+ [cytosol] + Phosphate [cytosol] + Thiamin [cytosol]
   Genes: NP_415281.1

839. Thiamine transport via diffusion (extracellular to periplasm)
   Thiamin [extracellular space] <-> Thiamin [periplasm]
   Genes: NP_414776.1 or NP_415449.1 or NP_415895.1 or NP_416719.1 or YP_009518782.1

840. Thiamine transport via ABC system (periplasm)
   ATP [cytosol] + H2O [cytosol] + Thiamin [periplasm] -> ADP [cytosol] + H+ [cytosol] + Phosphate [cytosol] + Thiamin [cytosol]
   Genes: NP_416270.1 or (NP_414608.1 and NP_414609.1 and NP_414610.1) or (NP_414609.1 and NP_414610.1 and NP_416270.1)

841. Phospho-L-threonine transport via diffusion (extracellular to periplasm)
   L-Threonine O-3-phosphate [extracellular space] <-> L-Threonine O-3-phosphate [periplasm]
   Genes: NP_414776.1 or NP_415449.1 or NP_415895.1 or NP_416719.1 or YP_009518782.1

842. L-threonine transport via diffusion (extracellular to periplasm)
   L-Threonine [extracellular space] <-> L-Threonine [periplasm]
   Genes: NP_414776.1 or NP_415449.1 or NP_415895.1 or NP_416719.1 or YP_009518782.1

843. L-threonine transport via ABC system (periplasm)
   ATP [cytosol] + H2O [cytosol] + L-Threonine [periplasm] -> ADP [cytosol] + H+ [cytosol] + Phosphate [cytosol] + L-Threonine [cytosol]
   Genes: (NP_417911.4 and NP_417912.1 and NP_417913.1 and YP_026223.1) or (NP_417911.4 and NP_417912.1 and NP_417913.1 and NP_417914.1 and YP_026223.1)

844. L-threonine efflux transport via proton antiport (periplasm)
   H+ [periplasm] + L-Threonine [cytosol] -> H+ [cytosol] + L-Threonine [periplasm]
   Genes: NP_414862.1 or NP_415334.1 or YP_026264.1

845. L-threonine reversible transport via proton symport (periplasm)
   H+ [periplasm] + L-Threonine [periplasm] -> H+ [cytosol] + L-Threonine [cytosol]
   Genes: NP_417586.1

846. L-threonine  via sodium symport (periplasm)
   Sodium [periplasm] + L-Threonine [periplasm] -> Sodium [cytosol] + L-Threonine [cytosol]
   Genes: NP_417560.1

847. Thymine reversible transport via facilated diffusion
   Thymine [extracellular space] <-> Thymine [cytosol]
   Genes: NP_415006.1

848. Thymine transport via diffusion (extracellular to periplasm)
   Thymine [extracellular space] <-> Thymine [periplasm]
   Genes: NP_414776.1 or NP_415449.1 or NP_415895.1 or NP_416719.1 or YP_009518782.1

849. Trimethylamine N-oxide transport via diffusion (extracellular to periplasm)
   Trimethylamine N-oxide [extracellular space] <-> Trimethylamine N-oxide [periplasm]
   Genes: NP_414776.1 or NP_415449.1 or NP_415895.1 or NP_416719.1 or YP_009518782.1

850. Trehalose  transport via ABC system
   ATP [cytosol] + H2O [cytosol] + Trehalose [extracellular space] -> ADP [cytosol] + H+ [cytosol] + Phosphate [cytosol] + Trehalose [cytosol]
   Genes: NP_415827.1 and NP_415828.1

851. Trehalose transport via PEP:Pyr PTS, EC 2.7.1.69
   Phosphoenolpyruvate [cytosol] + Trehalose [extracellular space] -> Pyruvate [cytosol] + Alpha,alpha'-Trehalose 6-phosphate [cytosol]
   Genes: NP_416884.1 or YP_026278.1 or (NP_417673.1 and YP_026278.1)

852. Trehalose transport via diffusion (extracellular to periplasm)
   Trehalose [extracellular space] <-> Trehalose [periplasm]
   Genes: NP_414776.1 or NP_415449.1 or NP_415895.1 or NP_416719.1 or YP_009518782.1

853. Trehalose transport via PEP:Pyr PTS (periplasm), EC 2.7.1.69
   Phosphoenolpyruvate [cytosol] + Trehalose [periplasm] -> Pyruvate [cytosol] + Alpha,alpha'-Trehalose 6-phosphate [cytosol]
   Genes: YP_009518825.1 or (NP_416910.1 and NP_416912.1) or (NP_416910.1 and NP_416911.1 and NP_416912.1) or (NP_416910.1 and NP_416911.1 and NP_416912.1 and NP_418661.1)

854. L-tryptophan transport via diffusion (extracellular to periplasm)
   L-Tryptophan [extracellular space] <-> L-Tryptophan [periplasm]
   Genes: NP_414776.1 or NP_415449.1 or NP_415895.1 or NP_416719.1 or YP_009518782.1

855. L-tryptophan reversible transport via proton symport (periplasm)
   H+ [periplasm] + L-Tryptophan [periplasm] -> H+ [cytosol] + L-Tryptophan [cytosol]
   Genes: NP_414654.1 or NP_415990.5 or NP_417630.1 or NP_417930.2 or NP_418165.1

Subsystem: Transport reactions